Pentachlorophenol
Lumbricus terrestris, Comparative Toxicogenomics Database, MeSH D010416

Pentachlorophenol results in increased expression of protein:
- HSPA8 (PMID 11599577)
